Left side:
- a 1,2-diacyl-sn-glycero-3-phospho-(1D-myo-inositol 4-phosphate) [1-phosphatidyl-1D-myo-inositol 4-phosphate(3−)] (outside): CHEBI:58178; formula C11H15O16P2R2, charge -3; SMILES *C(=O)OC[C@H](COP(=O)([O-])O[C@H]1[C@H](O)[C@@H](O)[C@H](OP(=O)([O-])[O-])[C@@H](O)[C@H]1O)OC(*)=O
- a 1,2-diacyl-sn-glycero-3-phospho-L-serine [3-sn-phosphatidyl-L-serine(1−)] (inside): CHEBI:57262; formula C8H11NO10PR2, charge -1; SMILES *C(=O)OC[C@H](COP(=O)([O-])OC[C@H]([NH3+])C(=O)[O-])OC(*)=O
Right side:
- a 1,2-diacyl-sn-glycero-3-phospho-(1D-myo-inositol 4-phosphate) [1-phosphatidyl-1D-myo-inositol 4-phosphate(3−)] (inside): CHEBI:58178; formula C11H15O16P2R2, charge -3; SMILES *C(=O)OC[C@H](COP(=O)([O-])O[C@H]1[C@H](O)[C@@H](O)[C@H](OP(=O)([O-])[O-])[C@@H](O)[C@H]1O)OC(*)=O
- a 1,2-diacyl-sn-glycero-3-phospho-L-serine [3-sn-phosphatidyl-L-serine(1−)] (outside): CHEBI:57262; formula C8H11NO10PR2, charge -1; SMILES *C(=O)OC[C@H](COP(=O)([O-])OC[C@H]([NH3+])C(=O)[O-])OC(*)=O
Reaction SMILES (left to right): *C(=O)OC[C@]([H])(COP(=O)([O-])O[C@H]1[C@H](O)[C@@H](O)[C@H](OP(=O)([O-])[O-])[C@@H](O)[C@H]1O)OC(*)=O.*C(=O)OC[C@H](COP(=O)([O-])OC[C@H]([NH3+])C(=O)[O-])OC(*)=O>>*C(=O)OC[C@]([H])(COP(=O)([O-])O[C@H]1[C@H](O)[C@@H](O)[C@H](OP(=O)([O-])[O-])[C@@H](O)[C@H]1O)OC(*)=O.*C(=O)OC[C@H](COP(=O)([O-])OC[C@H]([NH3+])C(=O)[O-])OC(*)=O
Status: approved, transport across a membrane, chemically balanced.

Enzymes curated in Swiss-Prot (14 proteins, 4 organisms):
- Homo sapiens (Human): OSBPL9, Oxysterol-binding protein-related protein 9 (Q96SU4; experimental; PMID:36853333, PMID:39106189); OSBPL11, Oxysterol-binding protein-related protein 11 (Q9BXB4; experimental; PMID:39106189); OSBPL10, Oxysterol-binding protein-related protein 10 (Q9BXB5; experimental; PMID:36853333); OSBPL8, Oxysterol-binding protein-related protein 8 (Q9BZF1; experimental; PMID:26206935); OSBPL6, Oxysterol-binding protein-related protein 6 (Q9BZF3; by similarity); OSBPL5, Oxysterol-binding protein-related protein 5 (Q9H0X9; experimental; PMID:26206935)
- Mus musculus (Mouse): Osbpl9, Oxysterol-binding protein-related protein 9 (A2A8Z1; by similarity); Osbpl8, Oxysterol-binding protein-related protein 8 (B9EJ86; by similarity); Osbpl6, Oxysterol-binding protein-related protein 6 (Q8BXR9; experimental; PMID:35518199); Osbpl11, Oxysterol-binding protein-related protein 11 (Q8CI95; by similarity); Osbpl5, Oxysterol-binding protein-related protein 5 (Q9ER64; by similarity); Osbpl10, Oxysterol-binding protein-related protein 10 (S4R1M9; by similarity)
- Pongo abelii (Sumatran orangutan) (Pongo pygmaeus abelii): OSBPL9, Oxysterol-binding protein-related protein 9 (Q5R9W4; by similarity)
- Xenopus tropicalis (Western clawed frog) (Silurana tropicalis): osbpl9, Oxysterol-binding protein-related protein 9 (Q0IJ05; by similarity)

Literature: PMID:39106189, PMID:26206935, PMID:34817532

These participants make up RHEA:81667: a 1,2-diacyl-sn-glycero-3-phospho-(1D-myo-inositol 4-phosphate)(out) + a 1,2-diacyl-sn-glycero-3-phospho-L-serine(in) = a 1,2-diacyl-sn-glycero-3-phospho-(1D-myo-inositol 4-phosphate)(in) + a 1,2-diacyl-sn-glycero-3-phospho-L-serine(out)
Gene Ontology function: GO:0160270 phosphatidylserine-phosphatidylinositol-4-phosphate exchange activity
Cross-references: Reactome R-HSA-8867876.3
Comment: Countertransport phosphatidylserine (PS) and phosphatidylinositol-4-phosphate (PI4P).
